A KEGG ortholog group

Functional classification
KEGG Orthology (KO) > Not Included in Pathway or Brite > Unclassified: signaling and cellular processes > Structural proteins

Name of this ortholog: membrane protein HdeD
KEGG ortholog K21908
Symbol: hdeD

Genes in model organisms
Escherichia coli K-12 MG1655: hdeD

Cross-references
COG: COG3247
TC: 9.B.36.1.1

References
Yoshida T et al. Physical map location of a set of Escherichia coli genes (hde) whose expression is affected by the nucleoid protein H-NS. J Bacteriol 175:7747-8 (1993) PMID:8244952
